Organism: Escherichia coli K-12 MG1655
Location: Periplasm
General function: Involved in binding
Specific function: Binds citrate-dependent Fe(3+); part of the binding- protein-dependent transport system for uptake of citrate-dependent Fe(3+)

Metabolites:
Adenosine triphosphate; ADP; Citric acid; Fe(III)dicitrate; Fe3+; Hydrogen ion; Phosphate; Water

Gene Ontology:
Function: cation transmembrane transporter activity; di-, tri-valent inorganic cation transmembrane transporter activity; inorganic cation transmembrane transporter activity; ion transmembrane transporter activity; iron ion transmembrane transporter activity; substrate-specific transmembrane transporter activity; transmembrane transporter activity; transporter activity
Process: cation transport; establishment of localization; high-affinity iron ion transport; ion transport; iron ion transmembrane transport; iron ion transport; metal ion transport; transition metal ion transport; transport

References:
PMID 9278503, PMID 7610040, PMID 16738553, PMID 2651410

Protein: Fe(3+) dicitrate-binding periplasmic protein (fecB, b4290, UniProt P15028); also called Iron(III) dicitrate-binding periplasmic protein